regulator of G-protein signaling 2
KEGG ortholog K18154
Symbol: RGS2

[Pathways]
- cGMP-PKG signaling pathway (map04022)
- Olfactory transduction (map04740)
- Oxytocin signaling pathway (map04921)

[Genes in model organisms]
- Homo sapiens (human): RGS2
- Mus musculus (house mouse): Rgs2
- Rattus norvegicus (rat): Rgs2
- Danio rerio (zebrafish): rgs2

[Cross-references]
- GO: 0005096

[References]
- Heximer SP et al. Mechanisms governing subcellular localization and function of human RGS2. J Biol Chem 276:14195-203 (2001) doi:10.1074/jbc.M009942200
